Curated chemical-gene interactions, Comparative Toxicogenomics Database
Organism: Homo sapiens

The compound results in increased expression of mRNA:
- APEX1, ATR, DDB2, DNMT1, ERCC5, LIG1, TP53, XRCC1 (PMID 27320638)

The compound affects the expression of mRNA:
- GADD45A (PMID 27320638)

The compound results in decreased expression of mRNA:
- GADD45G (PMID 27320638)

Effects on cell and tissue processes:
- the compound results in decreased positive regulation of mitochondrial membrane potential, in Urothelium, Cell Line (PMID 27320638)

Compound: thio-dimethylarsinate (MeSH C523062)
